A human gene variant entry

[Variations]
  mutations; OmimVar: 610432

[Networks]
  RLR signaling (nt06519)

[Diseases]
  Tenorio syndrome (H01806)

This variant is RNF125 mutation.
KEGG variant 54941v1, Homo sapiens
Type: Loss of function
Gene: RNF125  ring finger protein 125

[References]
  Tenorio J et al. A new overgrowth syndrome is due to mutations in RNF125. Hum Mutat 35:1436-41 (2014) doi:10.1002/humu.22689
